MNXR114625: L-tryptophan ammonia-lyase (3-indoleacrylate-forming)

Reaction: (E)-3-(indol-3-yl)acrylate (MNXM1368685) + NH4(+) (MNXM729302) = L-tryptophan (MNXM741553)
Mass and charge balanced.
Compounds:
- (E)-3-(indol-3-yl)acrylate (MNXM1368685; chebi:131929), C11H8NO2, charge -1, SMILES O=C([O-])/C=C/C1=CNC2=C1C=CC=C2
- NH4(+) (MNXM729302; chebi:28938), H4N, charge 1, SMILES [H][N+]([H])([H])[H]
- L-tryptophan (MNXM741553; chebi:57912), C11H12N2O2, charge 0, SMILES [NH3+][C@@H](CC1=CNC2=C1C=CC=C2)C(=O)[O-]
EC numbers: 4.3.1.31 (L-tryptophan ammonia lyase)

The same reaction in each source database:
- KEGG R11328 (L-tryptophan ammonia-lyase (3-indoleacrylate-forming)): L-Tryptophan <=> 3-Indoleacrylate + Ammonia
- MetaCyc RXN-17904: L-tryptophan => 3-(indol-3-yl)acrylate + ammonium
- Rhea 41259: L-tryptophan = (E)-3-(indol-3-yl)acrylate + NH4(+)
- ModelSEED rxn46130: L-Tryptophan = NH3 + 3-(3-indolyl)acrylic acid
